Digalacturonate <=> 4-Deoxy-L-threo-hex-4-enopyranuronate + D-Galacturonate
KEGG reaction R13198

## Equation
Digalacturonate <=> 4-Deoxy-L-threo-hex-4-enopyranuronate + D-Galacturonate

## Compounds
D-Galacturonate (C00333, C6H10O7)
Digalacturonate (C02273, C12H18O13)
4-Deoxy-L-threo-hex-4-enopyranuronate (C22712, C6H8O6)

## Pathways
Pentose and glucuronate interconversions (map00040)
Metabolic pathways (map01100)

## Enzymes
oligogalacturonide lyase (EC 4.2.2.6)

## Orthologs
oligogalacturonide lyase (ogl, K01730)

## References
Kester HC et al. Performance of selected microbial pectinases on synthetic monomethyl-esterified  di- and trigalacturonates. J Biol Chem 274:37053-9 (1999) PMID:10601263
